Simplified Biosynthetic Pathway for Estrogens
Brain-derived estrogen and neural function. Darrell W. Brann, et al. Neurosci Biobehav Rev. ;132:793-817. PMC8816863, F1

Estrogen synthesis begins with conversion of cholesterol to pregnenolone in mitochondria. Through a series of steps, pregnenolone is converted into androstenedione, which is converted into testosterone and estrone (E1). Testosterone is then converted into 17β-estradiol (E2) through the action of aromatase (CYP19A). As also shown, CYP19A can be inhibited by various aromatase inhibitors for research purposes and for therapies. Chemical structures were generated from the ChemSpider webpage (http://www.chemspider.com).

Possible Homo sapiens genes, matched automatically to the figure's text: DDX41, CYP11A1, IL1A, IL1B, HT, CYP17A1, HSD17B1
